Ortholog: ribonuclease 6/7/8
KEGG ortholog K01172
Symbol: RNASE6_7_8
EC: 3.1.27.-

Functional classification
  KEGG Orthology (KO) > Brite Hierarchies > Protein families: genetic information processing > Messenger RNA biogenesis
  Messenger RNA biogenesis > Eukaryotic type > mRNA degradation factors > Other degradation factors > RNases

Genes in model organisms
  Homo sapiens (human): RNASE8, RNASE6, RNASE7
  Mus musculus (house mouse): Rnase6
  Rattus norvegicus (rat): Rnase6

Cross-references
  GO: 0004522

References
  Rosenberg HF. RNase A ribonucleases and host defense: an evolving story. J Leukoc Biol 83:1079-87 (2008) PMID:18211964
  Harder J and Schroder JM. RNase 7, a novel innate immune defense antimicrobial protein of healthy human skin. J Biol Chem 277:46779-84 (2002) PMID:12244054
